Curated chemical-gene interactions, Comparative Toxicogenomics Database
Organism: Rattus norvegicus

The compound results in increased expression of mRNA:
- Casp3, Casp9, Cycs (PMID 23041257)

The compound results in increased cleavage of protein:
- Casp3, Casp9 (PMID 23041257)

The compound results in increased expression of protein:
- Bax (PMID 23041257)

The compound results in decreased expression of protein:
- Bcl2 (PMID 23041257)

The compound affects the localization of protein:
- Cycs (PMID 23041257)

Compound: dibutyldi(4-chlorobenzohydroxamato)tin(IV) (MeSH C542282)
